solute carrier family 35 (UDP-N-acetylglucosamine transporter), member D4
KEGG ortholog K26220
Symbol: SLC35D4, TMEM241

[Genes in model organisms]
  Homo sapiens (human): SLC35D4
  Rattus norvegicus (rat): Slc35d4
